EC 4.2.1.43: 2-dehydro-3-deoxy-L-arabinonate dehydratase

Other names: 2-keto-3-deoxy-L-arabinonate dehydratase
Class: Lyases (EC 4.-.-.-) > Carbon-oxygen lyases (EC 4.2.-.-) > Hydro-lyases (EC 4.2.1.-)
Reaction catalysed:
- 2-dehydro-3-deoxy-L-arabinonate = 2,5-dioxopentanoate + H2O
Rhea reactions: 2-dehydro-3-deoxy-L-arabinonate = 2,5-dioxopentanoate + H2O (RHEA:17201)
Cofactors recorded on its proteins: Mg(2+) (2)
Pathways recorded on its proteins:
- Cofactor degradation; L-ascorbate degradation (1)

Swiss-Prot proteins (5 in 5 organisms):
- Agrobacterium fabrum (strain C58 / ATCC 33970) (Agrobacterium tumefaciens (strain C58)): gguC (Q7CX99)
- Azospirillum brasilense: araD (Q1JUQ0)
- Cupriavidus necator (strain ATCC 17699 / DSM 428 / KCTC 22496 / NCIMB 10442 / H16 / Stanier 337) (Ralstonia eutropha): kdlD (Q0K4R0)
- Pseudomonas aeruginosa (strain ATCC 15692 / DSM 22644 / CIP 104116 / JCM 14847 / LMG 12228 / 1C / PRS 101 / PAO1): kdaD (Q9I1Q1)
- Roseibium aggregatum (strain ATCC 25650 / DSM 13394 / JCM 20685 / NBRC 16684 / NCIMB 2208 / IAM 12614 / B1) (Stappia aggregata): SIAM614_17834 (A0NP47)
